Reduced Kelch13 activity leads to ART resistance

Organism: Plasmodium falciparum 3D7
Source: Malaria Parasite Metabolic Pathways (MPMP)

Category: Drug > Resistance

Roles in the map and the genes that fill them:
- AP2mu: PF3D7_1218300 (AP-2 complex subunit mu)
- EPS15: PF3D7_1025000 (eps15-like protein)
- Kelch13: PF3D7_1343700 (kelch protein K13)
- KIC1: PF3D7_0606000 (kelch13 interaction candidate kic1)
- KIC2: PF3D7_1227700 (kelch13 interaction candidate kic2)
- KIC3: PF3D7_0914400 (kelch13 interaction candidate kic3)
- KIC4: PF3D7_1246300 (kelch13 interaction candidate kic4)
- KIC5: PF3D7_1138700 (kelch13 interaction candidate kic5)
- KIC6: PF3D7_0609700 (kelch13 interaction candidate kic6)
- KIC7: PF3D7_0813000 (kelch13 interaction candidate kic7)
- KIC8: PF3D7_1014900 (kelch13 interaction candidate kic8)
- KIC9: PF3D7_1442400 (kelch13 interaction candidate kic9)
- MCA2: PF3D7_1438400 (metacaspase-2)
- UBP1 (EC 3.4.19.12): PF3D7_0104300 (ubiquitin carboxyl-terminal hydrolase 1, putative)
